RHEA:18209: (+)-bornyl diphosphate synthase

Enzyme classification: EC 5.5.1.8, (+)-bornyl diphosphate synthase
Equation: (2E)-geranyl diphosphate = (2S,4R)-bornyl diphosphate
Participants:
- (2E)-geranyl diphosphate [geranyl diphosphate(3−)]: CHEBI:58057; formula C10H17O7P2, charge -3; SMILES CC(C)=CCC/C(C)=C/COP(=O)([O-])OP(=O)([O-])[O-]
- (2S,4R)-bornyl diphosphate [(+)-bornyl diphosphate(3−)]: CHEBI:57293; formula C10H17O7P2, charge -3; SMILES CC1(C)C2CCC1(C)[C@@H](OP(=O)([O-])OP(=O)([O-])[O-])C2
Reaction SMILES (left to right): CC(C)=CCC/C(C)=C/COP(=O)([O-])OP(=O)([O-])[O-]>>[H][C@]1(OP(=O)([O-])OP(=O)([O-])[O-])CC2CCC1(C)C2(C)C
Status: approved, chemically balanced.
Gene Ontology function: GO:0047926 geranyl-diphosphate cyclase activity
Cross-references: MetaCyc GERANYL-DIPHOSPHATE-CYCLASE-RXN; KEGG R02007

Enzymes curated in Swiss-Prot (1 proteins, 1 organisms):
- Salvia officinalis (Sage): (+)-bornyl diphosphate synthase, chloroplastic (O81192; experimental; PMID:9614092)

Literature: PMID:12743755, PMID:12432096, PMID:9614092
